An enzyme

[Reaction]
- (2E,6E)-farnesyl diphosphate + H2O = 10-epi-gamma-eudesmol + diphosphate

[Reactions in KEGG]
- trans,trans-Farnesyl diphosphate + H2O <=> 10-epi-gamma-Eudesmol + Diphosphate (R09789)

[Substrates]
- (2E,6E)-farnesyl diphosphate; H2O

[Products]
- 10-epi-gamma-eudesmol; diphosphate

The enzyme described above: 10-epi-gamma-eudesmol synthase
EC 4.2.3.84
Class: Lyases > Carbon-oxygen lyases > Acting on phosphates
Systematic name: (2E,6E)-farnesyl-diphosphate diphosphate-lyase (10-epi-gamma-eudesmol-forming)

[Comment]
- The recombinant enzyme from ginger (Zingiber zerumbet) gives 62.6% beta-eudesmol, 16.8% 10-epi-gamma-eudesmol, 10% alpha-eudesmol, and 5.6% aristolene. cf. EC 4.2.3.68 (beta-eudesmol synthase) and EC 4.2.3.85 (alpha-eudesmol synthase)

[Orthologs]
- beta/10-epi-gamma/alpha-eudesmol synthase (ZSS2, K22055)

[History]
- EC 4.2.3.84 created 2011

[References]
- Yu F et al. Isolation and functional characterization of a beta-eudesmol synthase, a new sesquiterpene synthase from Zingiber zerumbet Smith. FEBS Lett 582:565-72 (2008) PMID:18242187
